Enzyme: dtcA
Organism: Enterobacter cloacae
Source: iPTMnet
Note: the organism is that of the substrates

Substrates (phosphorylation sites) (1):
- dtcA: H758 (UniProt); PMID 37595565
